COP9 Signalosome Component JAB1/CSN5 Is Necessary for T Cell Signaling through LFA-1 and HIV-1 Replication
COP9 Signalosome Component JAB1/CSN5 Is Necessary for T Cell Signaling through LFA-1 and HIV-1 Replication. Shigemi M. Kinoshita, et al. PLoS One. 2012;7(7):e41725. PMC3404009, F8

(A) After LFA-1 activation, JAB1 relocalizes into cytoplasm and nucleus, activates AP-1 and induces gene activation, and finally activates HIV-1 replication. (B) When Pep24 binds to JAB-1, JAB1 relocalization is blocked inhibiting downstream signals and HIV-1 replication.
